Pathway figure: AGE-RAGE, oxidative stress and amplification loops linked to the pathogenesis of chronic disease
Paper: Radical Roles for RAGE in the Pathogenesis of Oxidative Stress in Cardiovascular Diseases and Beyond. Gurdip Daffu, et al. Int J Mol Sci. 2013 Oct;14(10):19891-19910. PMC3821592, Figure 1
Automatic matches of the figure's words to Homo sapiens gene names (unchecked): NCF4, NCF1, DUOX2, NOX5, NCF2, NOX1, NOX3, RAC1, NOX4, DUOX1, CYBA, CYBB, AGER

Caption: AGE-RAGE, oxidative stress and amplification loops linked to the pathogenesis of chronic disease. We propose that generation and accumulation of AGEs (red triangles) may be an important triggering event in a diverse array of stimuli, such as hyperglycemia, natural aging, inflammatory mechanisms and oxidative stress (such as via the myeloperoxidase pathway), and ischemia-reperfusion. Once AGEs achieve degrees of modification/concentrations sufficient to bind to and activate RAGE, RAGE signaling, at least in part through the interaction of its cytoplasmic domain with the formin, mDia1, results in activation of NADPH oxidase and the generation of ROS. Such ROS, via mitochondrial amplification, may generate even further ROS. One consequence of increased NADPH oxidase- and mitochondrial ROS generation is the consumption of antioxidant defenses. Together with RAGE-dependent suppression of Glo1, AGE formation and accumulation is sustained and amplified. Once set in motion, AGEs may stimulate recruitment of RAGE-expressing inflammatory cells which, when activated, may result in the release of non-AGE RAGE ligands, such as S100/calgranulins and HMGB1 (blue triangles). Such non-AGE + AGE ligands of RAGE may stimulate yet an additional amplification loop of RAGE activation, that is, cellular stress and activation of gene programs that augur tissue damage and reduced activation of repair mechanisms. We posit that such cellular stimulation mediated by AGE-RAGE and the indicated amplification loops contribute to the pathogenesis of the complications of diabetes, cardiovascular disease, autoimmunity and innate aging. Blocking AGE formation, RAGE signaling and the indicated amplification loops may be essential for the prevention of these chronic disorders.
